MNXR121981: reaction in the MetaNetX namespace

Reaction: caffeoyl-4'-hydroxyphenyllactate (MNXM10863) + an oxidized flavin (MNXM729100) + H2O (WATER) = a reduced flavin (MNXM728238) + O2 (MNXM735438) + 4-coumaroyl-4'-hydroxyphenyllactate (MNXM8142)
Not balanced or not checked.
EC numbers: 1.14.14

The same reaction in each source database:
- MetaCyc RXN-7628: 4-coumaroyl-4'-hydroxyphenyllactate + a reduced [NADPH-hemoprotein reductase] + dioxygen => caffeoyl-4'-hydroxyphenyllactate + an oxidized [NADPH-hemoprotein reductase] + H2O
